MNXR146685: UDP-D-galactose:NAD+ 6-oxidoreductase

Reaction: UDP-alpha-D-galacturonate + 2 NADH + 3 H(+) = UDP-alpha-D-galactose + 2 NAD(+) + H2O
Mass and charge balanced.
Compounds:
- UDP-alpha-D-galacturonate (MNXM1092; chebi:57635), C15H19N2O18P2, charge -3, SMILES O=C1C=CN([C@@H]2O[C@H](COP(=O)([O-])OP(=O)([O-])O[C@H]3O[C@H](C(=O)[O-])[C@H](O)[C@H](O)[C@H]3O)[C@@H](O)[C@H]2O)C(=O)N1
- NADH (MNXM10; chebi:57945), C21H27N7O14P2, charge -2, SMILES NC(=O)C1=CN([C@@H]2O[C@H](COP(=O)([O-])OP(=O)([O-])OC[C@H]3O[C@@H](N4C=NC5=C4N=CN=C5N)[C@H](O)[C@@H]3O)[C@@H](O)[C@H]2O)C=CC1
- H(+) (MNXM1; mnx:PROTON), H, charge 1, SMILES [H+]
- UDP-alpha-D-galactose (MNXM1104754; chebi:66914), C15H22N2O17P2, charge -2, SMILES O=C1C=CN([C@@H]2O[C@H](COP(=O)([O-])OP(=O)([O-])O[C@H]3O[C@H](CO)[C@H](O)[C@H](O)[C@H]3O)[C@@H](O)[C@H]2O)C(=O)N1
- NAD(+) (MNXM8; chebi:57540), C21H26N7O14P2, charge -1, SMILES NC(=O)C1=CC=C[N+]([C@@H]2O[C@H](COP(=O)([O-])OP(=O)([O-])OC[C@H]3O[C@@H](N4C=NC5=C4N=CN=C5N)[C@H](O)[C@@H]3O)[C@@H](O)[C@H]2O)=C1
- H2O (WATER; mnx:WATER), H2O, charge 0, SMILES [H]O[H]
EC numbers: 1.1.1.-

The same reaction in each source database:
- BiGG UDPGALOR (UDP-D-galactose:NAD+ 6-oxidoreductase): 3 H+ + 2 Nicotinamide adenine dinucleotide - reduced + UDPgalacturonate = H2O H2O + 2 Nicotinamide adenine dinucleotide + UDPgalactose
- KEGG R00501 (UDP-alpha-D-galactose:NAD+ 6-oxidoreductase): UDP-alpha-D-galactose + 2 NAD+ + H2O <=> UDP-D-galacturonate + 2 NADH + 2 H+
- ModelSEED rxn00354 (UDP-D-galactose:NAD+ 6-oxidoreductase; R00501; UDP-alpha-D-galactose:NAD+ 6-oxidoreductase): H2O + 2 NAD + UDP-galactose = 2 NADH + 3 H+ + UDPgalacturonate
